Automatic matches of the figure's words to Homo sapiens gene names (unchecked): GABPA, NFE2L2, MAF, MAFA, MAFB, MAFF, MAFG, MAFK, GCLC, GCA, GMCL1, GMCL2, HPGDS, SLCO6A1, GSTK1, GSTA1, GSTA2, GSTA3, GSTA4, GSTA5, GSTM1, GSTM2, GSTM3, GSTM4, GSTM5, GSTO1, GSTO2, GSTP1, GSTT1, GSTT2, GSTZ1, GSTT2B

Caption: The dual role of Nrf2 in tumorigenesis. Under physiological conditions, low levels of nuclear Nrf2 are sufficient for the maintenance of cellular homeostasis. Nrf2 inhibits tumor initiation and cancer metastasis by eliminating carcinogens, ROS and other DNA-damaging agents. During tumorigenesis, accumulating DNA damage leads to constitutive hyperactivity of Nrf2 which helps the autonomous malignant cells to endure high levels of endogenous ROS and to avoid apoptosis. Persistently elevated nuclear Nrf2 levels activate metabolic genes in addition to the cytoprotective genes contributing to metabolic reprogramming and enhanced cell proliferation. Cancers with high Nrf2 levels are associated with poor prognosis because of radio and chemoresistance and aggressive cancer cell proliferation. Thus, Nrf2 pathway activity is protective in the early stages of tumorigenesis, but detrimental in the later stages. Therefore, for the prevention of cancer, enhancing Nrf2 activity remains an important approach whereas for the treatment of cancer, Nrf2 inhibition is desirable .
Paper: The Keap1-Nrf2 pathway: Mechanisms of activation and dysregulation in cancer. Emilia Kansanen, et al. Redox Biol. 2013;1(1):45-49. PMC3757665, F4
Pathway figure: Dual role of Nrf2 in tumorigenesis
